astressin B
organism not stated, Comparative Toxicogenomics Database, MeSH C120841

Interactions in context:
- astressin B binds to and results in decreased activity of CRHR1 protein (PMID 11641109, 12746300)
- astressin B binds to and results in decreased activity of CRHR2 protein (PMID 11641109)
